# Revumenib (USAN/INN)
KEGG drug D12728

Properties
Formula: C32H47FN6O4S
Exact mass: 630.3364
Mol weight: 630.82

Efficacy
Antineoplastic, Menin-MLL interaction inhibitor

Targets
MEN1

Pathways of the targets
Transcriptional misregulation in cancer (hsa05202)

Classification
Anatomical Therapeutic Chemical (ATC) classification > L ANTINEOPLASTIC AND IMMUNOMODULATING AGENTS > L01 ANTINEOPLASTIC AGENTS > L01X OTHER ANTINEOPLASTIC AGENTS > L01XX Other antineoplastic agents > L01XX87 Revumenib
Target-based classification of drugs > Not elsewhere classified > Cellular process > Chromatin > MEN1

Comment
ATC code: L01XX87
Chemical structure group: DG03279
Product (DG03279): D12729<US>

Cross-references
CAS: 2169919-21-3
PubChem: 497621141
PDB-CCD: OQ4[PDBj]
